Transport, Outer Membrane Porin in Escherichia coli ATCC 8739 (part 2 of 2)
Subsystem of iEcolC_1368, a genome-scale metabolic model of Escherichia coli ATCC 8739. It holds 271 reactions and 6 genes.

135. Glycerol-2-phosphate transport via diffusion (extracellular to periplasm)
   Glycerol 2-phosphate [extracellular space] <=> Glycerol 2-phosphate [periplasm]
   Genes: EcolC_1435 or EcolC_3340 or EcolC_2667 or EcolC_2279

136. Glycerol-3-phosphate transport via diffusion (extracellular to periplasm)
   Glycerol 3-phosphate [extracellular space] <=> Glycerol 3-phosphate [periplasm]
   Genes: EcolC_3340 or EcolC_2667 or EcolC_2279 or EcolC_1435

137. D-glycerate transport via diffusion (extracellular to periplasm)
   (R)-Glycerate [extracellular space] <=> (R)-Glycerate [periplasm]
   Genes: EcolC_3340 or EcolC_2667 or EcolC_2279 or EcolC_1435

138. Guanosine transport via diffusion (extracellular to periplasm)
   Guanosine [extracellular space] <=> Guanosine [periplasm]
   Genes: EcolC_3340 or EcolC_2667 or EcolC_2279 or EcolC_1435

139. Glutathione (ox) transport via diffusion (extracellular to periplasm)
   Oxidized glutathione [extracellular space] <=> Oxidized glutathione [periplasm]
   Genes: EcolC_3340 or EcolC_2667 or EcolC_2279 or EcolC_1435

140. Glutathione transport via diffusion (extracellular to periplasm)
   Reduced glutathione [extracellular space] <=> Reduced glutathione [periplasm]
   Genes: EcolC_3340 or EcolC_2667 or EcolC_2279 or EcolC_1435

141. Hydrogen peroxide transport via diffusion (external)
   Hydrogen peroxide [extracellular space] <=> Hydrogen peroxide [periplasm]
   Genes: EcolC_3340 or EcolC_2667 or EcolC_2279 or EcolC_1435

142. H2O transport via diffusion (extracellular to periplasm)
   H2O [extracellular space] <=> H2O [periplasm]
   Genes: EcolC_2639 or EcolC_1435 or EcolC_3340 or EcolC_2306 or EcolC_2279 or EcolC_2667 (can also be spontaneous)

143. GTP transport via diffusion (extracellular to periplasm)
   GTP [extracellular space] <=> GTP [periplasm]
   Genes: EcolC_3340 or EcolC_2667 or EcolC_2279 or EcolC_1435

144. H2s transport via diffusion (extracellular to periplasm)
   Hydrogen sulfide [extracellular space] <=> Hydrogen sulfide [periplasm]
   Genes: EcolC_3340 or EcolC_2667 or EcolC_2279 or EcolC_1435

145. Hydrogen transport via diffusion (extracellular to periplasm)
   Hydrogen [extracellular space] <=> Hydrogen [periplasm]
   Genes: EcolC_3340 or EcolC_2667 or EcolC_2279 or EcolC_1435

146. Dimethyl sulfoxide transport via diffusion (extracellular to periplasm)
   Dimethyl sulfoxide [extracellular space] <=> Dimethyl sulfoxide [periplasm]
   Genes: EcolC_3340 or EcolC_2667 or EcolC_2279 or EcolC_1435

147. 3-(3-hydroxyphenyl)propionate transport via diffusion (extracellular to periplasm)
   3-(3-hydroxy-phenyl)propionate [extracellular space] <=> 3-(3-hydroxy-phenyl)propionate [periplasm]
   Genes: EcolC_2667 or EcolC_2279 or EcolC_1435 or EcolC_3340

148. Dimethyl sulfide transport via diffusion (extracellular to periplasm)
   Dimethyl sulfide [extracellular space] <=> Dimethyl sulfide [periplasm]
   Genes: EcolC_3340 or EcolC_2667 or EcolC_2279 or EcolC_1435

149. 3-hydroxycinnamic acid transport via diffusion (extracellular to periplasm)
   3-hydroxycinnamic acid [extracellular space] <=> 3-hydroxycinnamic acid [periplasm]
   Genes: EcolC_3340 or EcolC_2667 or EcolC_2279 or EcolC_1435

150. Hexanoate transport via diffusion (extracellular to periplasm)
   Hexanoate (n-C6:0) [extracellular space] <=> Hexanoate (n-C6:0) [periplasm]
   Genes: EcolC_1435 or EcolC_3340 or EcolC_2667 or EcolC_2279

151. Hypoxanthine transport via diffusion (extracellular to periplasm)
   Hypoxanthine [extracellular space] <=> Hypoxanthine [periplasm]
   Genes: EcolC_3340 or EcolC_2667 or EcolC_2279 or EcolC_1435

152. Proton transport via diffusion (extracellular to periplasm)
   H+ [extracellular space] <=> H+ [periplasm]
   Genes: EcolC_2667 or EcolC_2279 or EcolC_1435 or EcolC_3340

153. Mercury (Hg+2) transport via diffusion (extracellular to periplasm)
   Mercury charged 2 [extracellular space] <=> Mercury charged 2 [periplasm]
   Genes: EcolC_3340 or EcolC_2667 or EcolC_2279 or EcolC_1435

154. L-idonate transport via diffusion (extracellular to periplasm)
   L-Idonate [extracellular space] <=> L-Idonate [periplasm]
   Genes: EcolC_3340 or EcolC_2667 or EcolC_2279 or EcolC_1435

155. L-histidine transport via diffusion (extracellular to periplasm)
   L-Histidine [extracellular space] <=> L-Histidine [periplasm]
   Genes: EcolC_3340 or EcolC_2667 or EcolC_2279 or EcolC_1435

156. L-isoleucine transport via diffusion (extracellular to periplasm)
   L-Isoleucine [extracellular space] <=> L-Isoleucine [periplasm]
   Genes: EcolC_3340 or EcolC_2667 or EcolC_2279 or EcolC_1435

157. IMP transport via diffusion (extracellular to periplasm)
   IMP [extracellular space] <=> IMP [periplasm]
   Genes: EcolC_3340 or EcolC_2667 or EcolC_2279 or EcolC_1435

158. Indole transport via diffusion (extracellular to periplasm)
   Indole [extracellular space] <=> Indole [periplasm]
   Genes: EcolC_3340 or EcolC_2667 or EcolC_2279 or EcolC_1435

159. L-homoserine transport via diffusion (extracellular to periplasm)
   L-Homoserine [extracellular space] <=> L-Homoserine [periplasm]
   Genes: EcolC_3340 or EcolC_2667 or EcolC_2279 or EcolC_1435

160. L-leucine transport via diffusion (extracellular to periplasm)
   L-Leucine [extracellular space] <=> L-Leucine [periplasm]
   Genes: EcolC_3340 or EcolC_2667 or EcolC_2279 or EcolC_1435

161. Inositol transport via diffusion (extracellular to periplasm)
   Myo-Inositol [extracellular space] <=> Myo-Inositol [periplasm]
   Genes: EcolC_3340 or EcolC_2667 or EcolC_2279 or EcolC_1435

162. Lipoate transport via diffusion (extracellular to periplasm)
   Lipoate [extracellular space] <=> Lipoate [periplasm]
   Genes: EcolC_2279 or EcolC_1435 or EcolC_2667 or EcolC_3340

163. L-lysine transport via diffusion (extracellular to periplasm)
   L-Lysine [extracellular space] <=> L-Lysine [periplasm]
   Genes: EcolC_3340 or EcolC_2667 or EcolC_2279 or EcolC_1435

164. L-Lyxose transport via diffusion (extracellular to periplasm)
   L-Lyxose [extracellular space] <=> L-Lyxose [periplasm]
   Genes: EcolC_3340 or EcolC_2667 or EcolC_2279 or EcolC_1435

165. D-Malate transport via diffusion (extracellular to periplasm)
   D-Malate [extracellular space] <=> D-Malate [periplasm]
   Genes: EcolC_1435 or EcolC_2279 or EcolC_3340 or EcolC_2667

166. Malate transport via diffusion (extracellular to periplasm)
   L-Malate [extracellular space] <=> L-Malate [periplasm]
   Genes: EcolC_3340 or EcolC_2667 or EcolC_2279 or EcolC_1435

167. Mannose 6-phosphate transport via diffusion (extracellular to periplasm)
   D-Mannose 6-phosphate [extracellular space] <=> D-Mannose 6-phosphate [periplasm]
   Genes: EcolC_3340 or EcolC_2667 or EcolC_2279 or EcolC_1435

168. 2-O-alpha-mannosyl-D-glycerate transport via diffusion (extracellular to periplasm)
   2(alpha-D-Mannosyl)-D-glycerate [extracellular space] <=> 2(alpha-D-Mannosyl)-D-glycerate [periplasm]
   Genes: EcolC_3340 or EcolC_2667 or EcolC_2279 or EcolC_1435

169. D-mannose transport via diffusion (extracellular to periplasm)
   D-Mannose [extracellular space] <=> D-Mannose [periplasm]
   Genes: EcolC_3340 or EcolC_2667 or EcolC_2279 or EcolC_1435

170. Minocycline transport via diffusion (extracellular to periplasm)
   Minocycline [extracellular space] <=> Minocycline [periplasm]
   Genes: EcolC_2279 or EcolC_1435 or EcolC_2667 or EcolC_3340

171. Isethionate transport via diffusion (extracellular to periplasm)
   Isethionic acid [extracellular space] <=> Isethionic acid [periplasm]
   Genes: EcolC_3340 or EcolC_2667 or EcolC_2279 or EcolC_1435

172. Melibiose transport via diffusion (extracellular to periplasm)
   Melibiose [extracellular space] <=> Melibiose [periplasm]
   Genes: EcolC_3340 or EcolC_2667 or EcolC_2279 or EcolC_1435

173. Methanol transport via diffusion (extracellular to periplasm)
   Methanol [extracellular space] <=> Methanol [periplasm]
   Genes: EcolC_2279 or EcolC_2667 or EcolC_1435 or EcolC_3340

174. S-methyl-L-methionine transport via diffusion (extracellular to periplasm)
   S-Methyl-L-methionine [extracellular space] <=> S-Methyl-L-methionine [periplasm]
   Genes: EcolC_3340 or EcolC_2667 or EcolC_2279 or EcolC_1435

175. D-methionine transport via diffusion (extracellular to periplasm)
   D-Methionine [extracellular space] <=> D-Methionine [periplasm]
   Genes: EcolC_3340 or EcolC_2667 or EcolC_2279 or EcolC_1435

176. L-methionine S-oxide diffusion (extracellular)
   L-Methionine Sulfoxide [extracellular space] <=> L-Methionine Sulfoxide [periplasm]
   Genes: EcolC_3340 or EcolC_2667 or EcolC_2279 or EcolC_1435

177. Mannitol transport via diffusion (extracellular to periplasm)
   D-Mannitol [extracellular space] <=> D-Mannitol [periplasm]
   Genes: EcolC_3340 or EcolC_2667 or EcolC_2279 or EcolC_1435

178. Manganese (Mn+2) transport via diffusion (extracellular to periplasm)
   Manganese [extracellular space] <=> Manganese [periplasm]
   Genes: EcolC_3340 or EcolC_2667 or EcolC_2279 or EcolC_1435

179. L-methionine R-oxide diffusion (extracellular)
   L-methionine-R-sulfoxide [extracellular space] <=> L-methionine-R-sulfoxide [periplasm]
   Genes: EcolC_3340 or EcolC_2667 or EcolC_2279 or EcolC_1435

180. Molybdate transport via diffusion (extracellular to periplasm)
   Molybdate [extracellular space] <=> Molybdate [periplasm]
   Genes: EcolC_3340 or EcolC_2667 or EcolC_2279 or EcolC_1435

181. L-methionine transport via diffusion (extracellular to periplasm)
   L-Methionine [extracellular space] <=> L-Methionine [periplasm]
   Genes: EcolC_3340 or EcolC_2667 or EcolC_2279 or EcolC_1435

182. Magnesium (Mg+2) transport via diffusion (extracellular to periplasm)
   Magnesium [extracellular space] <=> Magnesium [periplasm]
   Genes: EcolC_3340 or EcolC_2667 or EcolC_2279 or EcolC_1435

183. Methanesulfonate transport via diffusion (extracellular to periplasm)
   Methanesulfonate [extracellular space] <=> Methanesulfonate [periplasm]
   Genes: EcolC_3340 or EcolC_2667 or EcolC_2279 or EcolC_1435

184. Nitrious oxide transport via diffusion (extracellular to periplasm)
   Nitrous oxide [extracellular space] <=> Nitrous oxide [periplasm]
   Genes: EcolC_3340 or EcolC_2667 or EcolC_2279 or EcolC_1435

185. NMN transport via diffusion (extracellular to periplasm)
   NMN [extracellular space] <=> NMN [periplasm]
   Genes: EcolC_3340 or EcolC_2667 or EcolC_2279 or EcolC_1435

186. Nicotinic acid transport via diffusion (extracellular to periplasm)
   Nicotinate [extracellular space] <=> Nicotinate [periplasm]
   Genes: EcolC_3340 or EcolC_2667 or EcolC_2279 or EcolC_1435

187. Nitrite transport via diffusion (extracellular to periplasm)
   Nitrite [extracellular space] <=> Nitrite [periplasm]
   Genes: EcolC_3340 or EcolC_2667 or EcolC_2279 or EcolC_1435

188. Nitrate transport via diffusion (extracellular to periplasm)
   Nitrate [extracellular space] <=> Nitrate [periplasm]
   Genes: EcolC_2279 or EcolC_3340 or EcolC_2667 or EcolC_1435

189. Nitric oxide transport via diffusion (extracellular to periplasm)
   Nitric oxide [extracellular space] <=> Nitric oxide [periplasm]
   Genes: EcolC_3340 or EcolC_2667 or EcolC_2279 or EcolC_1435

190. Sodium transport via diffusion (extracellular to periplasm)
   Sodium [extracellular space] <=> Sodium [periplasm]
   Genes: EcolC_3340 or EcolC_2667 or EcolC_2279 or EcolC_1435

191. Ammonia transport via diffusion (extracellular to periplasm)
   Ammonium [extracellular space] <=> Ammonium [periplasm]
   Genes: EcolC_3340 or EcolC_2667 or EcolC_2279 or EcolC_1435

192. Nickel transport via diffusion (extracellular to periplasm)
   Nickel [extracellular space] <=> Nickel [periplasm]
   Genes: EcolC_3340 or EcolC_2667 or EcolC_2279 or EcolC_1435

193. Potassium transport via diffusion (extracellular to periplasm)
   Potassium [extracellular space] <=> Potassium [periplasm]
   Genes: EcolC_3340 or EcolC_2667 or EcolC_2279 or EcolC_1435

194. Ornithine transport via diffusion (extracellular to periplasm)
   Ornithine [extracellular space] <=> Ornithine [periplasm]
   Genes: EcolC_3340 or EcolC_2667 or EcolC_2279 or EcolC_1435

195. Orotate transport via diffusion (extracellular to periplasm)
   Orotate [extracellular space] <=> Orotate [periplasm]
   Genes: EcolC_1435 or EcolC_2279 or EcolC_2667 or EcolC_3340

196. Phenethylacetaldehyde transport via diffusion (extracellular to periplasm)
   Phenylacetaldehyde [extracellular space] <=> Phenylacetaldehyde [periplasm]
   Genes: EcolC_3340 or EcolC_2667 or EcolC_2279 or EcolC_1435

197. L-lactate transport via diffusion (extracellular to periplasm)
   L-Lactate [extracellular space] <=> L-Lactate [periplasm]
   Genes: EcolC_2667 or EcolC_2279 or EcolC_1435 or EcolC_3340

198. Superoxide anion transport via diffusion (extracellular to periplasm)
   Superoxide anion [extracellular space] <=> Superoxide anion [periplasm]
   Genes: EcolC_2279 or EcolC_1435 or EcolC_3340 or EcolC_2667

199. Oxygen transport via diffusion (extracellular to periplasm)
   O2 [extracellular space] <=> O2 [periplasm]
   Genes: EcolC_3340 or EcolC_2667 or EcolC_2279 or EcolC_1435

200. Octanoate transport via diffusion (extracellular to periplasm)
   Octanoate (n-C8:0) [extracellular space] <=> Octanoate (n-C8:0) [periplasm]
   Genes: EcolC_3340 or EcolC_2667 or EcolC_2279 or EcolC_1435

201. L-alanyl-D-glutamate transport via diffusion (extracellular to periplasm)
   L-alanine-D-glutamate [extracellular space] <=> L-alanine-D-glutamate [periplasm]
   Genes: EcolC_1435 or EcolC_2279 or EcolC_3340 or EcolC_2667

202. L-alanyl-L-glutamate transport via diffusion (extracellular to periplasm)
   L-alanine-L-glutamate [extracellular space] <=> L-alanine-L-glutamate [periplasm]
   Genes: EcolC_1435 or EcolC_2279 or EcolC_3340 or EcolC_2667

203. Phenethylamine transport via diffusion (extracellular to periplasm)
   Phenethylamine [extracellular space] <=> Phenethylamine [periplasm]
   Genes: EcolC_3340 or EcolC_2667 or EcolC_2279 or EcolC_1435

204. L-phenylalanine transport via diffusion (extracellular to periplasm)
   L-Phenylalanine [extracellular space] <=> L-Phenylalanine [periplasm]
   Genes: EcolC_3340 or EcolC_2667 or EcolC_2279 or EcolC_1435

205. Phosphate transport via diffusion (extracellular to periplasm)
   Phosphate [extracellular space] <=> Phosphate [periplasm]
   Genes: EcolC_3340 or EcolC_2667 or EcolC_2279 or EcolC_1435

206. Lactose transport via diffusion (extracellular to periplasm)
   Lactose [extracellular space] <=> Lactose [periplasm]
   Genes: EcolC_3340 or EcolC_2667 or EcolC_2279 or EcolC_1435

207. Pantothenate transport via diffusion (extracellular to periplasm)
   (R)-Pantothenate [extracellular space] <=> (R)-Pantothenate [periplasm]
   Genes: EcolC_3340 or EcolC_2667 or EcolC_2279 or EcolC_1435

208. Propanal transport via diffusion (extracellular to periplasm)
   Propanal [extracellular space] <=> Propanal [periplasm]
   Genes: EcolC_3340 or EcolC_2667 or EcolC_2279 or EcolC_1435

209. Propionate transport via diffusion
   Propionate (n-C3:0) [extracellular space] <=> Propionate (n-C3:0) [periplasm]
   Genes: EcolC_2279 or EcolC_2667 or EcolC_1435 or EcolC_3340

210. 3-phenylpropionate transport via diffusion (extracellular to periplasm)
   Phenylpropanoate [extracellular space] <=> Phenylpropanoate [periplasm]
   Genes: EcolC_3340 or EcolC_2667 or EcolC_2279 or EcolC_1435

211. Phosphonate transport via diffusion (extracellular to periplasm)
   Phosphonate [extracellular space] <=> Phosphonate [periplasm]
   Genes: EcolC_3340 or EcolC_2667 or EcolC_2279 or EcolC_1435

212. Putrescine transport via diffusion (extracellular to periplasm)
   Putrescine [extracellular space] <=> Putrescine [periplasm]
   Genes: EcolC_3340 or EcolC_2667 or EcolC_2279 or EcolC_1435

213. L-Prolinylglycine transport via diffusion (extracellular to periplasm)
   L-Prolinylglycine [extracellular space] <=> L-Prolinylglycine [periplasm]
   Genes: EcolC_3340 or EcolC_2667 or EcolC_2279 or EcolC_1435

214. L-proline transport via diffusion (extracellular to periplasm)
   L-Proline [extracellular space] <=> L-Proline [periplasm]
   Genes: EcolC_2279 or EcolC_1435 or EcolC_3340 or EcolC_2667

215. Pyridoxamine transport via diffusion (extracellular)
   Pyridoxamine [extracellular space] <=> Pyridoxamine [periplasm]
   Genes: EcolC_1435 or EcolC_2667 or EcolC_2279 or EcolC_3340

216. Pyridoxine transport via diffusion (extracellular)
   Pyridoxine [extracellular space] <=> Pyridoxine [periplasm]
   Genes: EcolC_1435 or EcolC_2667 or EcolC_2279 or EcolC_3340

217. Psicoselysine transporter via diffusion (extracellular)
   Psicoselysine [extracellular space] <=> Psicoselysine [periplasm]
   Genes: EcolC_1435 or EcolC_2279 or EcolC_3340 or EcolC_2667

218. Pyridoxal transport via diffusion (extracellular)
   Pyridoxal [extracellular space] <=> Pyridoxal [periplasm]
   Genes: EcolC_1435 or EcolC_2667 or EcolC_2279 or EcolC_3340

219. Phospho-L-serine transport via diffusion (extracellular to periplasm)
   O-Phospho-L-serine [extracellular space] <=> O-Phospho-L-serine [periplasm]
   Genes: EcolC_3340 or EcolC_2667 or EcolC_2279 or EcolC_1435

220. Pyruvate transport via diffusion (extracellular to periplasm)
   Pyruvate [extracellular space] <=> Pyruvate [periplasm]
   Genes: EcolC_3340 or EcolC_2667 or EcolC_2279 or EcolC_1435

221. Quinate transport via diffusion (extracellular to periplasm)
   Quinate [extracellular space] <=> Quinate [periplasm]
   Genes: EcolC_1435 or EcolC_2279 or EcolC_3340 or EcolC_2667

222. L-rhamnose transport via diffusion (extracellular to periplasm)
   L-Rhamnose [extracellular space] <=> L-Rhamnose [periplasm]
   Genes: EcolC_1435 or EcolC_3340 or EcolC_2667 or EcolC_2279

223. Ribose 5-phosphate transport via diffusion (extracellular to periplasm)
   Alpha-D-Ribose 5-phosphate [extracellular space] <=> Alpha-D-Ribose 5-phosphate [periplasm]
   Genes: EcolC_3340 or EcolC_2667 or EcolC_2279 or EcolC_1435

224. D-sorbitol transport via diffusion (extracellular to periplasm)
   D-Sorbitol [extracellular space] <=> D-Sorbitol [periplasm]
   Genes: EcolC_3340 or EcolC_2667 or EcolC_2279 or EcolC_1435

225. Ribose transport via diffusion (extracellular to periplasm)
   D-Ribose [extracellular space] <=> D-Ribose [periplasm]
   Genes: EcolC_3340 or EcolC_2667 or EcolC_2279 or EcolC_1435

226. Selenate transport via diffusion (extracellular to periplasm)
   Selenate [extracellular space] <=> Selenate [periplasm]
   Genes: EcolC_2279 or EcolC_2667 or EcolC_1435 or EcolC_3340

227. L-serine transport via diffusion (extracellular to periplasm)
   L-Serine [extracellular space] <=> L-Serine [periplasm]
   Genes: EcolC_3340 or EcolC_2667 or EcolC_2279 or EcolC_1435

228. Succinate transport via diffusion (extracellular to periplasm)
   Succinate [extracellular space] <=> Succinate [periplasm]
   Genes: EcolC_3340 or EcolC_2667 or EcolC_2279 or EcolC_1435

229. Sucrose transport transport via diffusion (extracellular to periplasm)
   Sucrose [extracellular space] <=> Sucrose [periplasm]
   Genes: EcolC_3340 or EcolC_2667 or EcolC_2279 or EcolC_1435

230. Shikimate transport via diffusion (extracellular to periplasm)
   Shikimate [extracellular space] <=> Shikimate [periplasm]
   Genes: EcolC_3340 or EcolC_2667 or EcolC_2279 or EcolC_1435

231. Selenite transport via diffusion (extracellular to periplasm)
   Selenite [extracellular space] <=> Selenite [periplasm]
   Genes: EcolC_2279 or EcolC_2667 or EcolC_1435 or EcolC_3340

232. Sulfoaceate transport via diffusion (extracellular to periplasm)
   Sulfoacetate [extracellular space] <=> Sulfoacetate [periplasm]
   Genes: EcolC_2279 or EcolC_1435 or EcolC_3340 or EcolC_2667

233. SO2 transport via diffusion (extracellular to periplasm)
   Sulfur dioxide [extracellular space] <=> Sulfur dioxide [periplasm]
   Genes: EcolC_3340 or EcolC_2667 or EcolC_2279 or EcolC_1435

234. D-tartrate transport via diffusion (extracellular to periplasm)
   D-tartrate [extracellular space] <=> D-tartrate [periplasm]
   Genes: EcolC_2279 or EcolC_1435 or EcolC_3340 or EcolC_2667

235. Sulfite transport via diffusion (extracellular to periplasm)
   Sulfite [extracellular space] <=> Sulfite [periplasm]
   Genes: EcolC_3340 or EcolC_2667 or EcolC_2279 or EcolC_1435

236. Tartrate transport via diffusion (extracellular to periplasm)
   L-tartrate [extracellular space] <=> L-tartrate [periplasm]
   Genes: EcolC_3340 or EcolC_2667 or EcolC_2279 or EcolC_1435

237. Sulfate transport via diffusion (extracellular to periplasm)
   Sulfate [extracellular space] <=> Sulfate [periplasm]
   Genes: EcolC_3340 or EcolC_2667 or EcolC_2279 or EcolC_1435

238. Spermidine transport via diffusion (extracellular to periplasm)
   Spermidine [extracellular space] <=> Spermidine [periplasm]
   Genes: EcolC_3340 or EcolC_2667 or EcolC_2279 or EcolC_1435

239. Taurine transport via diffusion (extracellular to periplasm)
   Taurine [extracellular space] <=> Taurine [periplasm]
   Genes: EcolC_3340 or EcolC_2667 or EcolC_2279 or EcolC_1435

240. Thiocyanate transport via diffusion (extracellular to periplasm)
   Thiocyanate [extracellular space] <=> Thiocyanate [periplasm]
   Genes: EcolC_3340 or EcolC_2667 or EcolC_2279 or EcolC_1435

241. Thymidine transport via diffusion (extracellular to periplasm)
   Thymidine [extracellular space] <=> Thymidine [periplasm]
   Genes: EcolC_3340 or EcolC_2667 or EcolC_2279 or EcolC_1435

242. Phospho-L-threonine transport via diffusion (extracellular to periplasm)
   L-Threonine O-3-phosphate [extracellular space] <=> L-Threonine O-3-phosphate [periplasm]
   Genes: EcolC_3340 or EcolC_2667 or EcolC_2279 or EcolC_1435

243. Thiamine transport via diffusion (extracellular to periplasm)
   Thiamin [extracellular space] <=> Thiamin [periplasm]
   Genes: EcolC_3340 or EcolC_2667 or EcolC_2279 or EcolC_1435

244. L-threonine transport via diffusion (extracellular to periplasm)
   L-Threonine [extracellular space] <=> L-Threonine [periplasm]
   Genes: EcolC_3340 or EcolC_2667 or EcolC_2279 or EcolC_1435

245. Thymine transport via diffusion (extracellular to periplasm)
   Thymine [extracellular space] <=> Thymine [periplasm]
   Genes: EcolC_2667 or EcolC_2279 or EcolC_1435 or EcolC_3340

246. Tungstate transport via diffusion (extracellular to periplasm)
   Tungstate [extracellular space] <=> Tungstate [periplasm]
   Genes: EcolC_1435 or EcolC_2279 or EcolC_3340 or EcolC_2667

247. Tyramine transport via diffusion (extracellular to periplasm)
   Tyramine [extracellular space] <=> Tyramine [periplasm]
   Genes: EcolC_3340 or EcolC_2667 or EcolC_2279 or EcolC_1435

248. Trimethylamine N-oxide transport via diffusion (extracellular to periplasm)
   Trimethylamine N-oxide [extracellular space] <=> Trimethylamine N-oxide [periplasm]
   Genes: EcolC_3340 or EcolC_2667 or EcolC_2279 or EcolC_1435

249. Trimethylamine transport via diffusion (extracellular to periplasm)
   Trimethylamine [extracellular space] <=> Trimethylamine [periplasm]
   Genes: EcolC_3340 or EcolC_2667 or EcolC_2279 or EcolC_1435

250. Phopho-L-tyrosine transport via diffusion (extracellular to periplasm)
   Phosphotyrosine [extracellular space] <=> Phosphotyrosine [periplasm]
   Genes: EcolC_1435 or EcolC_3340 or EcolC_2667 or EcolC_2279

251. L-tyrosine transport via diffusion (extracellular to periplasm)
   L-Tyrosine [extracellular space] <=> L-Tyrosine [periplasm]
   Genes: EcolC_3340 or EcolC_2667 or EcolC_2279 or EcolC_1435

252. UDP-N-acetyl-D-glucosamine transport via diffusion (extracellular to periplasm)
   UDP-N-acetyl-D-glucosamine [extracellular space] <=> UDP-N-acetyl-D-glucosamine [periplasm]
   Genes: EcolC_3340 or EcolC_2667 or EcolC_2279 or EcolC_1435

253. Trehalose transport via diffusion (extracellular to periplasm)
   Trehalose [extracellular space] <=> Trehalose [periplasm]
   Genes: EcolC_3340 or EcolC_2667 or EcolC_2279 or EcolC_1435

254. UDP-N-acetyl-D-galactosamine transport via diffusion (extracellular to periplasm)
   UDP-N-acetyl-D-galactosamine [extracellular space] <=> UDP-N-acetyl-D-galactosamine [periplasm]
   Genes: EcolC_3340 or EcolC_2667 or EcolC_2279 or EcolC_1435

255. UDPgalactose transport via diffusion (extracellular to periplasm)
   UDPgalactose [extracellular space] <=> UDPgalactose [periplasm]
   Genes: EcolC_3340 or EcolC_2667 or EcolC_2279 or EcolC_1435

256. UDP-D-glucuronate transport via diffusion (extracellular to periplasm)
   UDP-D-glucuronate [extracellular space] <=> UDP-D-glucuronate [periplasm]
   Genes: EcolC_3340 or EcolC_2667 or EcolC_2279 or EcolC_1435

257. L-tryptophan transport via diffusion (extracellular to periplasm)
   L-Tryptophan [extracellular space] <=> L-Tryptophan [periplasm]
   Genes: EcolC_3340 or EcolC_2667 or EcolC_2279 or EcolC_1435

258. Thiosulfate transport via diffusion (extracellular to periplasm)
   Thiosulfate [extracellular space] <=> Thiosulfate [periplasm]
   Genes: EcolC_3340 or EcolC_2667 or EcolC_2279 or EcolC_1435

259. Tetracycline transport via diffusion (extracellular to periplasm)
   Tetracycline [extracellular space] <=> Tetracycline [periplasm]
   Genes: EcolC_2279 or EcolC_1435 or EcolC_2667 or EcolC_3340

260. UDPglucose transport via diffusion (extracellular to periplasm)
   UDPglucose [extracellular space] <=> UDPglucose [periplasm]
   Genes: EcolC_3340 or EcolC_2667 or EcolC_2279 or EcolC_1435

261. Uracil transport via diffusion (extracellular to periplasm)
   Uracil [extracellular space] <=> Uracil [periplasm]
   Genes: EcolC_3340 or EcolC_2667 or EcolC_2279 or EcolC_1435

262. Urea transport via diffusion (extracellular to periplasm)
   Urea [extracellular space] <=> Urea [periplasm]
   Genes: EcolC_3340 or EcolC_2667 or EcolC_2279 or EcolC_1435

263. UMP transport via diffusion (extracellular to periplasm)
   UMP [extracellular space] <=> UMP [periplasm]
   Genes: EcolC_2667 or EcolC_2279 or EcolC_1435 or EcolC_3340

264. L-valine transport via diffusion (extracellular to periplasm)
   L-Valine [extracellular space] <=> L-Valine [periplasm]
   Genes: EcolC_3340 or EcolC_2667 or EcolC_2279 or EcolC_1435

265. Xanthine transport via diffusion (extracellular to periplasm)
   Xanthine [extracellular space] <=> Xanthine [periplasm]
   Genes: EcolC_3340 or EcolC_2667 or EcolC_2279 or EcolC_1435

266. XMP transport via diffusion (extracellular to periplasm)
   Xanthosine 5'-phosphate [extracellular space] <=> Xanthosine 5'-phosphate [periplasm]
   Genes: EcolC_3340 or EcolC_2667 or EcolC_2279 or EcolC_1435

267. Xanthosine transport via diffusion (extracellular to periplasm)
   Xanthosine [extracellular space] <=> Xanthosine [periplasm]
   Genes: EcolC_3340 or EcolC_2667 or EcolC_2279 or EcolC_1435

268. L-xylulose transport via diffusion (extracellular to periplasm)
   L-Xylulose [extracellular space] <=> L-Xylulose [periplasm]
   Genes: EcolC_3340 or EcolC_2667 or EcolC_2279 or EcolC_1435

269. D-xylose transport via diffusion (extracellular to periplasm)
   D-Xylose [extracellular space] <=> D-Xylose [periplasm]
   Genes: EcolC_3340 or EcolC_2667 or EcolC_2279 or EcolC_1435

270. Zinc (Zn+2) transport via diffusion (extracellular to periplasm)
   Zinc [extracellular space] <=> Zinc [periplasm]
   Genes: EcolC_3340 or EcolC_2667 or EcolC_2279 or EcolC_1435

271. D-arabinose transport via diffusion (extracellular to periplasm)
   D Arabinose [extracellular space] <=> D Arabinose [periplasm]
   Genes: EcolC_3340 or EcolC_2667 or EcolC_2279 or EcolC_1435